Organism: Homo sapiens
Modification: phosphorylation

Substrates and sites (the sources may list a subunit or partner of the modifying enzyme):
- GAB1: Tyr285 [BEL-Large-Corpus, HPRD, KEA, PhosphoNetworks, PhosphoSite, SIGNOR, phosphoELM; PMID 10734310, 10978177, 9890893, 15212693]; Tyr307 [HPRD, KEA, Li2012, PhosphoSite, phosphoELM; PMID 10734310, 16497976, 15574420]; Tyr373 [BEL-Large-Corpus, HPRD, KEA, Li2012, PhosphoNetworks, PhosphoSite, phosphoELM; PMID 10978177, 16497976, 17389395, 10734310, 10753869, 9890893, 15212693]; Tyr406 [BEL-Large-Corpus, HPRD, KEA, Li2012, PhosphoSite, phosphoELM; PMID 10734310, 16497976, 17016520, 17389395, 19901323, 10753869, 9890893, 15212693]; Tyr447 [BEL-Large-Corpus, HPRD, KEA, Li2012, PhosphoNetworks, PhosphoSite, phosphoELM; PMID 10734310, 10978177, 9890893, 15212693]; Tyr472 [BEL-Large-Corpus, HPRD, KEA, Li2012, PhosphoNetworks, PhosphoSite, phosphoELM; PMID 10734310, 10978177, 9890893, 15212693]; Tyr589 [BEL-Large-Corpus, HPRD, KEA, Li2012, SIGNOR, phosphoELM; PMID 10734310, 10978177, 9890893, 15212693]; Tyr619 [HPRD, KEA, PhosphoNetworks, PhosphoSite, phosphoELM; PMID 10734310, 10978177, 9890893]; Tyr627 [HPRD, KEA, Li2012, SIGNOR, phosphoELM; PMID 10734310, 17016520, 17389395, 20068231, 10978177, 11779868, 9890893]; Tyr657 [HPRD, KEA, PhosphoSite, phosphoELM; PMID 10734310, 17016520, 17389395, 20068231, 10978177, 9890893]; Tyr659 [BEL-Large-Corpus, HPRD, KEA, Li2012, SIGNOR, phosphoELM; PMID 10734310, 16497976, 17389395, 18669648, 10978177, 11779868, 9890893, 15212693]; Tyr689 [HPRD, KEA, PhosphoNetworks, PhosphoSite, phosphoELM; PMID 10734310, 16497976, 17389395, 18669648, 10978177, 9890893]
- GSK3B: Tyr56 [PhosphoSite, SIGNOR, Sparser; PMID 30711629]
- INSR: Tyr1185 [PhosphoSite]
- IQGAP1: Tyr1510 [PhosphoSite, SIGNOR; PMID 33087447]
- IRS1: Tyr612 [PhosphoSite]; Tyr896 [PhosphoSite]
- [this protein]: Thr977 [HPRD, KEA; PMID 17192257, 18691976, 20068231]; Ser988 [HPRD, KEA; PMID 17192257, 18452278, 18669648, 18691976, 20068231]; Ser990 [HPRD, KEA; PMID 17192257, 18452278, 18669648, 18691976]; Thr995 [HPRD, PhosphoSite, phosphoELM]; Tyr1003 [KEA; PMID 15475459]; Ser1006 [HPRD, PhosphoSite, phosphoELM]; Ser1008 [HPRD, PhosphoSite, phosphoELM]; Tyr1230 [KEA, PhosphoSite, phosphoELM; PMID 12475979, 15475459]; Tyr1234 [BEL-Large-Corpus, KEA, PhosphoSite, REACH, RLIMS-P, SIGNOR, phosphoELM; PMID 1247597, 15475459, 7961992, 8302603, 15212693, 23859937, 25971889, 27147579]; Tyr1235 [BEL-Large-Corpus, KEA, PhosphoSite, RLIMS-P, SIGNOR, Sparser, phosphoELM; PMID 1247597, 12475979, 15475459, 8302603, 15212693, 15504247, 21423210, 22745804, 25887320, 26801760, 7765452]; Tyr1248 [HPRD, PhosphoSite, phosphoELM]; Tyr1252 [HPRD, PhosphoSite, phosphoELM]; Tyr1253 [HPRD, PhosphoSite, phosphoELM]; Tyr1349 [BEL-Large-Corpus, KEA, Li2012, PhosphoSite, phosphoELM; PMID 10069803, 12475979, 15475459, 7513258, 7687741, 7708691, 7731718, 9252406, 9444958, 9826708, 15212693]; Tyr1356 [BEL-Large-Corpus, KEA, Li2012, PhosphoSite, phosphoELM; PMID 10069803, 12475979, 7513258, 7687741, 7708691, 7731718, 7961992, 8662889, 9252406, 9444958, 9826708, 15212693]; Tyr1365 [PhosphoSite]; Tyr1367 [HPRD, PhosphoSite, phosphoELM]; Tyr1374 [HPRD, PhosphoSite, phosphoELM]
- MST1R: Tyr1238 [BEL-Large-Corpus, PhosphoSite; PMID 10871856]; Tyr1239 [BEL-Large-Corpus, PhosphoSite; PMID 10871856]; Tyr1353 [BEL-Large-Corpus, PhosphoSite; PMID 10871856]; Tyr1360 [BEL-Large-Corpus, PhosphoSite; PMID 10871856]
- PARP1: Tyr907 [PhosphoSite, REACH, RLIMS-P, SIGNOR, Sparser; PMID 26779812, 28255272, 29805738, 30573522, 31835379, 32180937, 32201536, 32405340, 32563252, 33015624, 33520371]
- PBK: Tyr74 [PhosphoSite]
- PTK2: Tyr5 [PhosphoSite]; Tyr194 [PhosphoSite, REACH, SIGNOR; PMID 16782899, 20802513, 30134553]; Tyr397 [KEA, Li2012, PhosphoSite, SIGNOR; PMID 15611085, 16782899]; Tyr407 [KEA, PhosphoSite, SIGNOR; PMID 15561106, 16782899]; Tyr576 [KEA, PhosphoSite, SIGNOR; PMID 15561106, 16782899]; Tyr577 [KEA, PhosphoSite, SIGNOR; PMID 15598735, 16782899]; Tyr861 [KEA, PhosphoSite, SIGNOR; PMID 15247219, 16782899]; Tyr925 [KEA, Li2012, PhosphoSite, SIGNOR; PMID 14572662, 16782899]
- RHOA: Tyr42 [PhosphoSite, REACH, Sparser; PMID 31056743, 32392742]
- SHC1: Tyr427 [PhosphoSite]; Tyr428 [HPRD, PhosphoSite, phosphoELM]
- SPSB1: Tyr31 [dbPTM; PMID 15713673]

Enzyme: MET
Protein name: Hepatocyte growth factor receptor